Glutathione biosynthesis in Yersinia pseudotuberculosis serotype I (strain IP32953)

Class: Sulfur metabolism

Sub-pathway: glutathione from L-cysteine and L-glutamate
Step 1 of 2: Glutamate--cysteine ligase, gene gshA (YPTB0829), UniProt Q66E64, EC 6.3.2.2
  L-cysteine + L-glutamate + ATP = gamma-L-glutamyl-L-cysteine + ADP + phosphate + H(+) [RHEA:13285]
  Evidence for the pathway: by sequence model
